Reactions with no subsystem in Clostridium ljungdahlii (part 2 of 4)
Subsystem of Liu2019 - Clostridium ljungdahlii metabolism model (BioModels MODEL2204200003), a genome-scale metabolic model of Clostridium ljungdahlii. It holds 620 reactions and 515 genes.

153. homocitrate synthase (HCITS)
   Acetyl-CoA + 2-Oxoglutarate + H2O -> CoA + H+ + 2-Hydroxybutane-1,2,4-tricarboxylate  (cytosol)
   Genes: CLJU_c04980

154. leucine transaminase (LEUTA), EC 2.6.1.42, 2.6.1.6, 2.6.1.67
   2-Oxoglutarate + L-Leucine <-> 4-Methyl-2-oxopentanoate + L-Glutamate  (cytosol)
   Genes: CLJU_c08740 or CLJU_c09370

155. histidinol-phosphate transaminase (HSTPT), EC 2.6.1.9
   L-Glutamate + 3-(Imidazol-4-yl)-2-oxopropyl phosphate -> 2-Oxoglutarate + L-Histidinol phosphate  (cytosol)
   Genes: CLJU_c11720

156. phenylalanine transaminase (PHETA1), EC 2.6.1.1, 2.6.1.5, 2.6.1.57
   2-Oxoglutarate + L-Phenylalanine <-> L-Glutamate + Phenylpyruvate  (cytosol)
   Genes: CLJU_c13340 or CLJU_c04650

157. phosphoserine transaminase (PSERT), EC 2.6.1.52
   3-Phosphohydroxypyruvate + L-Glutamate -> 2-Oxoglutarate + O-Phospho-L-serine  (cytosol)
   Genes: CLJU_c00960

158. succinyldiaminopimelate transaminase (SDPTA), EC 2.6.1.17
   2-Oxoglutarate + N-Succinyl-LL-2,6-diaminoheptanedioate <-> L-Glutamate + N-Succinyl-2-L-amino-6-oxoheptanedioate  (cytosol)
   Genes: CLJU_c21510

159. Tetrahydrofolate:L-glutamate gamma-ligase (ADP-forming) (THFGLUS), EC 6.3.2.17
   ATP + L-Glutamate + 5,6,7,8-Tetrahydrofolate <-> ADP + H+ + Phosphate + Tetrahydrofolyl-[Glu](2)  (cytosol)
   Genes: CLJU_c34680

160. tyrosine transaminase (TYRTA), EC 2.6.1.1, 2.6.1.5, 2.6.1.57
   2-Oxoglutarate + L-Tyrosine <-> 3-(4-Hydroxyphenyl)pyruvate + L-Glutamate  (cytosol)
   Genes: CLJU_c13340 or CLJU_c04650

161. valine transaminase (VALTA), EC 2.6.1.42, 2.6.1.6
   2-Oxoglutarate + L-Valine <-> 3-Methyl-2-oxobutanoate + L-Glutamate  (cytosol)
   Genes: CLJU_c08740 or CLJU_c09370

162. 2-isopropylmalate synthase (IPPS), EC 2.3.3.13
   3-Methyl-2-oxobutanoate + Acetyl-CoA + H2O -> 3-Carboxy-3-hydroxy-4-methylpentanoate + CoA + H+  (cytosol)
   Genes: CLJU_c09050

163. 2-isopropylmalate hydratase (IPPMIb), EC 4.2.1.33
   2-Isopropylmaleate + H2O <-> 3-Carboxy-3-hydroxy-4-methylpentanoate  (cytosol)
   Genes: CLJU_c09060 and CLJU_c09070

164. 3-methyl-2-oxobutanoate hydroxymethyltransferase (MOHMT), EC 2.1.2.11
   3-Methyl-2-oxobutanoate + H2O + 5,10-Methylenetetrahydrofolate -> 2-Dehydropantoate + 5,6,7,8-Tetrahydrofolate  (cytosol)

165. 2-dehydropantoate 2-reductase (DPR), EC 1.1.1.169
   2-Dehydropantoate + H+ + NADPH -> NADP+ + (R)-Pantoate  (cytosol)
   Genes: CLJU_c17690

166. pantothenate synthase (PANTS), EC 6.3.2.1
   beta-Alanine + ATP + (R)-Pantoate -> AMP + H+ + (R)-Pantothenate + Diphosphate  (cytosol)

167. pantothenate kinase (PNTK), EC 2.7.1.33
   ATP + (R)-Pantothenate -> D-4'-Phosphopantothenate + ADP + H+  (cytosol)
   Genes: CLJU_c41520

168. phosphopantothenate-cysteine ligase (PPNCL2), EC 6.3.2.5
   D-4'-Phosphopantothenate + CTP + L-Cysteine -> N-((R)-4-Phosphopantothenoyl)-L-cysteine + CMP + H+ + Diphosphate  (cytosol)
   Genes: CLJU_c12540

169. phosphopantothenoylcysteine decarboxylase (PPCDC), EC 4.1.1.36
   N-((R)-4-Phosphopantothenoyl)-L-cysteine + H+ -> CO2 + Pantetheine 4'-phosphate  (cytosol)
   Genes: CLJU_c12540

170. pantetheine-phosphate adenylyltransferase (PTPATi), EC 2.7.7.3
   ATP + H+ + Pantetheine 4'-phosphate -> Dephospho-CoA + Diphosphate  (cytosol)
   Genes: CLJU_c12720

171. dephospho-CoA kinase (DPCOAK), EC 2.7.1.24
   ATP + Dephospho-CoA -> ADP + CoA + H+  (cytosol)
   Genes: CLJU_c33600

172. glycine cleavage complex (GCCb), EC 2.1.2.10
   S-Aminomethyldihydrolipoylprotein + 5,6,7,8-Tetrahydrofolate -> Dihydrolipolprotein + 5,10-Methylenetetrahydrofolate + Ammonium  (cytosol)
   Genes: CLJU_c24180

173. glycine-cleavage complex (GCCc), EC 1.8.1.4
   Dihydrolipolprotein + NAD+ -> H+ + Lipoylprotein + NADH  (cytosol)
   Genes: (CLJU_c24170 or CLJU_c37540) and CLJU_c24150 and CLJU_c24160 and CLJU_c37600

174. glycine-cleavage complex (GCCa), EC 1.4.4.2
   Glycine + H+ + Lipoylprotein -> S-Aminomethyldihydrolipoylprotein + CO2  (cytosol)
   Genes: (CLJU_c24170 or CLJU_c37540) and CLJU_c24150 and CLJU_c24160 and CLJU_c37600

175. glycine hydroxymethyltransferase, reversible (GHMT2r), EC 2.1.2.1
   L-Serine + 5,6,7,8-Tetrahydrofolate <-> Glycine + H2O + 5,10-Methylenetetrahydrofolate  (cytosol)
   Genes: CLJU_c11500

176. Glycine Cleavage System (GLYCL), EC 1.4.4.2, 1.8.1.4, 2.1.2.10
   Glycine + NAD+ + 5,6,7,8-Tetrahydrofolate -> CO2 + 5,10-Methylenetetrahydrofolate + NADH + Ammonium  (cytosol)
   Genes: (CLJU_c24170 or CLJU_c37540) and CLJU_c24150 and CLJU_c24160 and CLJU_c24180 and CLJU_c37600

177. methylenetetrahydrofolate dehydrogenase (NADP) (MTHFD), EC 1.5.1.5
   5,10-Methylenetetrahydrofolate + NADP+ <-> 5,10-Methenyltetrahydrofolate + NADPH  (cytosol)
   Genes: CLJU_c37630

178. methenyltetrahydrofolate cyclohydrolase (MTHFC), EC 1.5.1.15, 3.5.4.9
   H2O + 5,10-Methenyltetrahydrofolate <-> 10-Formyltetrahydrofolate + H+  (cytosol)
   Genes: CLJU_c37630 or CLJU_c37640

179. 5,10-methylenetetrahydrofolate reductase (Ferredoxin) Electron bifurcating (MTHFR5)
   ferredoxin (oxidized form 4:2) + H+ + 5,10-Methylenetetrahydrofolate + 2 NADH <-> 5-Methyltetrahydrofolate + ferredoxin (reduced form 4:2) + 2 NAD+  (cytosol)
   Genes: CLJU_c37610 and CLJU_c37620

180. Methyltetrahydrofolate:corrinoid/iron-sulfur protein methyltransferase (MeTr) (METR)
   5-Methyltetrahydrofolate + Corrinoid Iron sulfur protein <-> Methylcorrinoid iron sulfur protein + 5,6,7,8-Tetrahydrofolate  (cytosol)
   Genes: CLJU_c37560

181. CODH/Acetyl-CoA synthase (Wood-Ljundahl) (CODH_ACS)
   CO2 + CoA + ferredoxin (reduced form 4:2) + H+ + Methylcorrinoid iron sulfur protein -> Acetyl-CoA + Corrinoid Iron sulfur protein + ferredoxin (oxidized form 4:2) + H2O  (cytosol)
   Genes: CLJU_c37500 and CLJU_c37530 and CLJU_c37550 and CLJU_c37570 and CLJU_c37580 and CLJU_c37590 and CLJU_c37660 and CLJU_c37670

182. glucosamine-1-phosphate N-acetyltransferase (G1PACT), EC 2.3.1.157, 2.3.1.4
   Acetyl-CoA + D-Glucosamine 1-phosphate -> N-Acetyl-D-glucosamine 1-phosphate + CoA + H+  (cytosol)
   Genes: CLJU_c41780

183. UDP-N-acetylglucosamine diphosphorylase (UAGDP), EC 2.7.7.23
   N-Acetyl-D-glucosamine 1-phosphate + H+ + UTP -> Diphosphate + UDP-N-acetyl-D-glucosamine  (cytosol)
   Genes: CLJU_c41780

184. UDP-N-acetylglucosamine 2-epimerase (UAG2E), EC 5.1.3.14
   UDP-N-acetyl-D-glucosamine <-> UDP-N-acetyl-D-mannosamine  (cytosol)
   Genes: CLJU_c02350 or CLJU_c34070

185. glycerol techoic acid synthesis (D-ala, n=25) (TECAS_CL)
   25 D-Alanine + 25 ATP + 25 CDPglycerol + UDP-N-acetyl-D-mannosamine -> 25 AMP + 25 CMP + 26 H+ + 25 Diphosphate + glycerol teichoic acid (n=25), unlinked, D-ala (specific CL) + UDP  (cytosol)

186. UDP-N-acetyl-D-glucosamine 2-epimerase (Hydrolysis) (UAG2EMA), EC 3.2.1.183, 5.1.3.14, 5.1.3.7
   H2O + UDP-N-acetyl-D-glucosamine <-> N-Acetyl-D-mannosamine + H+ + UDP  (cytosol)
   Genes: CLJU_c02350 or CLJU_c34070

187. UDP-N-acetylglucosamine 1-carboxyvinyltransferase (UAGCVT), EC 2.5.1.7
   Phosphoenolpyruvate + UDP-N-acetyl-D-glucosamine -> Phosphate + UDP-N-acetyl-3-O-(1-carboxyvinyl)-D-glucosamine  (cytosol)
   Genes: CLJU_c02460 or CLJU_c41980

188. UDP-N-acetylenolpyruvoylglucosamine reductase (UAPGR), EC 1.3.1.98
   H+ + NADPH + UDP-N-acetyl-3-O-(1-carboxyvinyl)-D-glucosamine -> NADP+ + UDP-N-acetylmuramate  (cytosol)
   Genes: CLJU_c03180

189. UDP-N-acetylmuramoyl-L-alanine synthetase (UAMAS), EC 6.3.2.8
   L-Alanine + ATP + UDP-N-acetylmuramate -> ADP + H+ + Phosphate + UDP-N-acetylmuramoyl-L-alanine  (cytosol)
   Genes: CLJU_c41810

190. UDP-N-acetylmuramoyl-L-alanyl-D-glutamate synthetase (UAMAGS), EC 6.3.2.9
   ATP + D-Glutamate + UDP-N-acetylmuramoyl-L-alanine -> ADP + H+ + Phosphate + UDP-N-acetylmuramoyl-L-alanyl-D-glutamate  (cytosol)
   Genes: CLJU_c41450

191. homoserine O-trans-acetylase (HSERTA), EC 2.3.1.31
   Acetyl-CoA + L-Homoserine <-> O-Acetyl-L-homoserine + CoA  (cytosol)
   Genes: CLJU_c06640

192. O-acetylhomoserine (thiol)-lyase (AHSERL2), EC 2.5.1.49
   O-Acetyl-L-homoserine + Hydrogen sulfide -> Acetate + H+ + L-Homocysteine  (cytosol)
   Genes: CLJU_c06640

193. acetate kinase (ACKr), EC 2.7.2.1, 2.7.2.15
   Acetate + ATP <-> Acetyl phosphate + ADP  (cytosol)
   Genes: CLJU_c12780

194. phosphotransacetylase (PTAr), EC 2.3.1.8
   Acetyl-CoA + Phosphate <-> Acetyl phosphate + CoA  (cytosol)
   Genes: CLJU_c12770

195. cystathionine beta-synthase (CYSTS), EC 4.2.1.22
   L-Homocysteine + L-Serine -> L-Cystathionine + H2O  (cytosol)
   Genes: CLJU_c24370

196. cystathionine g-lyase (CYSTGL), EC 4.4.1.1
   L-Cystathionine + H2O -> 2-Oxobutanoate + L-Cysteine + Ammonium  (cytosol)
   Genes: CLJU_c24380

197. 2-Oxobutanoate formate lyase (OBTFL), EC 2.3.1, 2.3.1.54
   2-Oxobutanoate + CoA -> Formate + Propanoyl-CoA  (cytosol)
   Genes: (CLJU_c11830 and CLJU_c11840) or (CLJU_c25970 and CLJU_c25980) or (CLJU_c39820 and CLJU_c39830)

198. FDH8
   ferredoxin (oxidized form 4:2) + 2 Formate + NADP+ <-> 2 CO2 + ferredoxin (reduced form 4:2) + H+ + NADPH  (cytosol)

199. Formate Dehydrogenase(Ferredoxin dependent) (FDH7)
   CO2 + ferredoxin (reduced form 4:2) + H+ -> ferredoxin (oxidized form 4:2) + Formate  (cytosol)
   Genes: CLJU_c20040 or CLJU_c06990 or CLJU_c08930 Closed in the default model.

200. carbon monoxide dehydrogenase / acetyl-CoA synthase 2 (CODH4)
   Carbon monoxide + ferredoxin (oxidized form 4:2) + H2O -> CO2 + ferredoxin (reduced form 4:2) + 2 H+  (cytosol)
   Genes: CLJU_c09090 and CLJU_c09100 and CLJU_c09110

201. Ferredoxin : nadp reductase (FRNDPR2r)
   ferredoxin (reduced form 4:2) + H+ + NADH + 2 NADP+ <-> ferredoxin (oxidized form 4:2) + NAD+ + 2 NADPH  (cytosol)
   Genes: CLJU_c37240

202. Oxygen Independent coproporphyrinogen-III oxidase (CPPPGOAN2)
   2 S-Adenosyl-L-methionine + Coproporphyrinogen III + 2 ferredoxin (oxidized form 4:2) + 2 NADPH -> 2 CO2 + 2 5'-Deoxyadenosine + 2 ferredoxin (reduced form 4:2) + 2 H+ + 2 L-Methionine + 2 NADP+ + Protoporphyrinogen IX  (cytosol)
   Genes: CLJU_c07950

203. Ferredoxin NADPH linked hydrogenase (HYDFDN2r)
   ferredoxin (oxidized form 4:2) + 2 H2 + NADP+ <-> ferredoxin (reduced form 4:2) + 3 H+ + NADPH  (cytosol)
   Genes: (CLJU_c14700 and CLJU_c14710 and CLJU_c14720) or (CLJU_c07030 and CLJU_c07040 and CLJU_c07050 and CLJU_c07060 and CLJU_c07070)

204. Ferredoxin NADH linked hydrogenase (HYDFDNr)
   ferredoxin (reduced form 4:2) + 3 H+ + NADH -> ferredoxin (oxidized form 4:2) + 2 H2 + NAD+  (cytosol)
   Genes: (CLJU_c07030 and CLJU_c07040 and CLJU_c07050 and CLJU_c07060 and CLJU_c07070) or (CLJU_c14700 and CLJU_c14710 and CLJU_c14720) Closed in the default model.

205. pyruvate synthase (POR)
   CoA + ferredoxin (oxidized form 4:2) + Pyruvate <-> Acetyl-CoA + CO2 + ferredoxin (reduced form 4:2) + H+  (cytosol)
   Genes: CLJU_c09340 or CLJU_c29340

206. beta-ketoacyl-ACP synthase (2) (KAS15), EC 2.3.1.180
   Acetyl-CoA + H+ + Malonyl-[acyl-carrier protein] -> Acetoacetyl-ACP + CO2 + CoA  (cytosol)
   Genes: CLJU_c42190

207. 3-oxoacyl-[acyl-carrier-protein] reductase (n-C4:0) (3OAR40), EC 1.1.1.100
   Acetoacetyl-ACP + H+ + NADPH <-> (3R)-3-Hydroxyacyl-[acyl-carrier protein] + NADP+  (cytosol)
   Genes: CLJU_c34940 or CLJU_c42160

208. 3-hydroxyacyl-[acyl-carrier-protein] dehydratase (n-C4:0) (3HAD40), EC 4.2.1.58
   (3R)-3-Hydroxyacyl-[acyl-carrier protein] -> But-2-enoyl-[acyl-carrier protein] + H2O  (cytosol)
   Genes: CLJU_c42130

209. enoyl-[acyl-carrier-protein] reductase (NADH) (n-C4:0) (EAR40x), EC 2.3.1.-
   But-2-enoyl-[acyl-carrier protein] + H+ + NADH -> Butyryl-ACP (n-C4:0ACP) + NAD+  (cytosol)
   Genes: CLJU_c42180

210. 3-oxoacyl-[acyl-carrier-protein] synthase (n-C6:0) (3OAS60), EC 2.3.1.86
   Butyryl-ACP (n-C4:0ACP) + H+ + Malonyl-[acyl-carrier protein] -> 3-Oxohexanoyl-[acyl-carrier protein] + acyl carrier protein + CO2  (cytosol)
   Genes: CLJU_c42150

211. 3-oxoacyl-[acyl-carrier-protein] reductase (n-C6:0) (3OAR60), EC 1.1.1.100, 2.3.1.-, 2.3.1.85
   3-Oxohexanoyl-[acyl-carrier protein] + H+ + NADPH <-> (R)-3-Hydroxyhexanoyl-[acyl-carrier protein] + NADP+  (cytosol)
   Genes: CLJU_c34940 or CLJU_c42160

212. 3-hydroxyacyl-[acyl-carrier-protein] dehydratase (n-C6:0) (3HAD60), EC 2.3.1.-, 2.3.1.85, 2.3.1.86
   (R)-3-Hydroxyhexanoyl-[acyl-carrier protein] -> H2O + trans-Hex-2-enoyl-[acyl-carrier protein]  (cytosol)
   Genes: CLJU_c42130

213. enoyl-[acyl-carrier-protein] reductase (NADH) (n-C6:0) (EAR60x), EC 2.3.1.-
   H+ + NADH + trans-Hex-2-enoyl-[acyl-carrier protein] -> Hexanoyl-ACP (n-C6:0ACP) + NAD+  (cytosol)
   Genes: CLJU_c42180

214. 3-oxoacyl-[acyl-carrier-protein] synthase (n-C8:0) (3OAS80), EC 2.3.1.86
   H+ + Hexanoyl-ACP (n-C6:0ACP) + Malonyl-[acyl-carrier protein] -> 3-Oxooctanoyl-[acyl-carrier protein] + acyl carrier protein + CO2  (cytosol)
   Genes: CLJU_c42150

215. 3-oxoacyl-[acyl-carrier-protein] reductase (n-C8:0) (3OAR80), EC 1.1.1.100, 2.3.1.-, 2.3.1.85
   3-Oxooctanoyl-[acyl-carrier protein] + H+ + NADPH <-> (R)-3-Hydroxyoctanoyl-[acyl-carrier protein] + NADP+  (cytosol)
   Genes: CLJU_c34940 or CLJU_c42160

216. 3-hydroxyacyl-[acyl-carrier-protein] dehydratase (n-C8:0) (3HAD80), EC 2.3.1.-, 2.3.1.85, 2.3.1.86
   (R)-3-Hydroxyoctanoyl-[acyl-carrier protein] -> H2O + trans-Oct-2-enoyl-[acyl-carrier protein]  (cytosol)
   Genes: CLJU_c42130

217. enoyl-[acyl-carrier-protein] reductase (NADH) (n-C8:0) (EAR80x), EC 2.3.1.-
   H+ + NADH + trans-Oct-2-enoyl-[acyl-carrier protein] -> NAD+ + Octanoyl-ACP (n-C8:0ACP)  (cytosol)
   Genes: CLJU_c42180

218. serine O-acetyltransferase (SERAT), EC 2.3.1.30
   Acetyl-CoA + L-Serine <-> O-Acetyl-L-serine + CoA  (cytosol)
   Genes: CLJU_c39300

219. cysteine synthase (CYSS), EC 2.5.1.47, 2.5.1.65
   O-Acetyl-L-serine + Hydrogen sulfide -> Acetate + L-Cysteine + H+  (cytosol)
   Genes: CLJU_c24370 or CLJU_c39310

220. Cysteine Desulfhydrase (CYSDS), EC 4.4.1.1, 4.4.1.28, 4.4.1.8
   L-Cysteine + H2O -> Hydrogen sulfide + Ammonium + Pyruvate  (cytosol)
   Genes: CLJU_c24380

221. O-succinylhomoserine lyase (H2S) (SHSL2r), EC 2.5.1.-, 2.5.1.48
   Hydrogen sulfide + O-Succinyl-L-homoserine <-> H+ + L-Homocysteine + Succinate  (cytosol)
   Genes: CLJU_c06640

222. methionine synthase (METS), EC 2.1.1.13
   5-Methyltetrahydrofolate + L-Homocysteine -> H+ + L-Methionine + 5,6,7,8-Tetrahydrofolate  (cytosol)
   Genes: CLJU_c06650

223. methionine adenosyltransferase (METAT), EC 2.5.1.6
   ATP + H2O + L-Methionine -> S-Adenosyl-L-methionine + Phosphate + Diphosphate  (cytosol)
   Genes: CLJU_c23550 or CLJU_c02580

224. adenosylmethionine decarboxylase (ADMDC), EC 4.1.1.50
   S-Adenosyl-L-methionine + H+ -> S-Adenosylmethioninamine + CO2  (cytosol)
   Genes: CLJU_c21310

225. spermidine synthase (SPMS), EC 2.5.1.16
   S-Adenosylmethioninamine + Putrescine -> 5-Methylthioadenosine + H+ + Spermidine  (cytosol)
   Genes: CLJU_c28200

226. methylthioadenosine nucleosidase (MTAN), EC 3.2.2.16, 3.2.2.9
   5-Methylthioadenosine + H2O -> 5-Methylthio-D-ribose + Adenine  (cytosol)
   Genes: CLJU_c10700

227. adenine phosphoribosyltransferase (ADPT), EC 2.4.2.7, 2.4.2.8
   Adenine + 5-Phospho-alpha-D-ribose 1-diphosphate -> AMP + Diphosphate  (cytosol)
   Genes: CLJU_c33720

228. purine-nucleoside phosphorylase (Adenosine) (PUNP1), EC 2.4.2.1
   Adenosine + Phosphate <-> Adenine + alpha-D-Ribose 1-phosphate  (cytosol)
   Genes: CLJU_c20750

229. purine-nucleoside phosphorylase (Deoxyadenosine) (PUNP2), EC 2.4.2.1
   Deoxyadenosine + Phosphate <-> 2-Deoxy-D-ribose 1-phosphate + Adenine  (cytosol)
   Genes: CLJU_c20750

230. deoxyuridine phosphorylase (DURIPP), EC 2.4.2.1, 2.4.2.2, 2.4.2.3
   Deoxyuridine + Phosphate <-> 2-Deoxy-D-ribose 1-phosphate + Uracil  (cytosol)
   Genes: CLJU_c20750

231. phosphopentomutase 2 (deoxyribose) (PPM2), EC 5.4.2.7
   2-Deoxy-D-ribose 1-phosphate <-> 2-Deoxy-D-ribose 5-phosphate  (cytosol)
   Genes: CLJU_c18150

232. deoxyribose-phosphate aldolase (DRPA), EC 4.1.2.4
   2-Deoxy-D-ribose 5-phosphate -> Acetaldehyde + Glyceraldehyde 3-phosphate  (cytosol)
   Genes: CLJU_c18130

233. 1-deoxy-D-xylulose 5-phosphate synthase (DXPS), EC 2.2.1.7
   Glyceraldehyde 3-phosphate + H+ + Pyruvate -> CO2 + 1-deoxy-D-xylulose 5-phosphate  (cytosol)
   Genes: CLJU_c11160

234. 1-deoxy-D-xylulose reductoisomerase (DXPRIi), EC 1.1.1.267
   1-deoxy-D-xylulose 5-phosphate + H+ + NADPH -> 2-C-methyl-D-erythritol 4-phosphate + NADP+  (cytosol)
   Genes: CLJU_c13080

235. 2-C-methyl-D-erythritol 4-phosphate cytidylyltransferase (MEPCT), EC 2.7.7.60
   2-C-methyl-D-erythritol 4-phosphate + CTP + H+ -> 4-(cytidine 5'-diphospho)-2-C-methyl-D-erythritol + Diphosphate  (cytosol)
   Genes: CLJU_c41280

236. 4-(cytidine 5'-diphospho)-2-C-methyl-D-erythritol kinase (CDPMEK), EC 2.7.1.148
   4-(cytidine 5'-diphospho)-2-C-methyl-D-erythritol + ATP -> 2-phospho-4-(cytidine 5'-diphospho)-2-C-methyl-D-erythritol + ADP + H+  (cytosol)
   Genes: CLJU_c02110

237. 2-C-methyl-D-erythritol 2,4-cyclodiphosphate synthase (MECDPS), EC 4.6.1.12
   2-phospho-4-(cytidine 5'-diphospho)-2-C-methyl-D-erythritol -> 2-C-methyl-D-erythritol 2,4-cyclodiphosphate + CMP  (cytosol)
   Genes: CLJU_c01570

238. 2C-methyl-D-erythritol 2,4 cyclodiphosphate dehydratase (MECDPDH2)
   2-C-methyl-D-erythritol 2,4-cyclodiphosphate + NADH -> 1-hydroxy-2-methyl-2-(E)-butenyl 4-diphosphate + H2O + NAD+  (cytosol)
   Genes: CLJU_c13100

239. 1-hydroxy-2-methyl-2-(E)-butenyl 4-diphosphate reductase (dmpp) (DMPPS), EC 1.17.1.2
   1-hydroxy-2-methyl-2-(E)-butenyl 4-diphosphate + H+ + NADH -> Dimethylallyl diphosphate + H2O + NAD+  (cytosol)
   Genes: CLJU_c21320

240. dimethylallyltranstransferase (DMATT), EC 2.5.1.1
   Dimethylallyl diphosphate + Isopentenyl diphosphate -> Geranyl diphosphate + Diphosphate  (cytosol)
   Genes: CLJU_c11150

241. geranyltranstransferase (GRTT), EC 2.5.1.10
   Geranyl diphosphate + Isopentenyl diphosphate -> Farnesyl diphosphate + Diphosphate  (cytosol)
   Genes: CLJU_c11150

242. farnesyltranstransferase (FRTT), EC 2.5.1.29
   Farnesyl diphosphate + Isopentenyl diphosphate -> Geranylgeranyl diphosphate + Diphosphate  (cytosol)
   Genes: CLJU_c11150

243. Octaprenyl pyrophosphate synthase (OCTDPS), EC 2.5.1.90
   Farnesyl diphosphate + 5 Isopentenyl diphosphate -> all-trans-Octaprenyl diphosphate + 5 Diphosphate  (cytosol)
   Genes: CLJU_c40310

244. 1,4-dihydroxy-2-naphthoate octaprenyltransferase (DHNAOT4), EC 2.5.1.74
   1,4-Dihydroxy-2-naphthoate + H+ + all-trans-Octaprenyl diphosphate -> 2-Demethylmenaquinol 8 + CO2 + Diphosphate  (cytosol)
   Genes: CLJU_c40280

245. S-adenosylmethione:2-demthylmenaquinole methyltransferase (menaquinone 8) (AMMQLT8), EC 2.1.1.163
   2-Demethylmenaquinol 8 + S-Adenosyl-L-methionine -> S-Adenosyl-L-homocysteine + H+ + Menaquinol 8  (cytosol)
   Genes: CLJU_c40300

246. fumarate reductase (FRD2)
   Fumarate + Menaquinol 8 -> Menaquinone 8 + Succinate  (cytosol)
   Genes: CLJU_c22800 and CLJU_c22820

247. dihydroorotic acid (menaquinone-8) (DHORD5)
   (S)-Dihydroorotate + Menaquinone 8 -> Menaquinol 8 + Orotate  (cytosol)
   Genes: CLJU_c35690 and CLJU_c35700

248. orotate phosphoribosyltransferase (ORPT), EC 2.4.2.10
   Orotidine 5'-phosphate + Diphosphate <-> Orotate + 5-Phospho-alpha-D-ribose 1-diphosphate  (cytosol)
   Genes: CLJU_c35680

249. anthranilate phosphoribosyltransferase (ANPRT), EC 2.4.2.18
   Anthranilate + 5-Phospho-alpha-D-ribose 1-diphosphate -> Diphosphate + N-(5-Phospho-D-ribosyl)anthranilate  (cytosol)
   Genes: CLJU_c16090

250. phosphoribosylanthranilate isomerase (PRAI), EC 5.3.1.24
   N-(5-Phospho-D-ribosyl)anthranilate <-> 1-(2-Carboxyphenylamino)-1-deoxy-D-ribulose 5-phosphate  (cytosol)
   Genes: CLJU_c16110

251. indole-3-glycerol-phosphate synthase (IGPS), EC 4.1.1.48
   1-(2-Carboxyphenylamino)-1-deoxy-D-ribulose 5-phosphate + H+ -> C'-(3-Indolyl)-glycerol 3-phosphate + CO2 + H2O  (cytosol)
   Genes: CLJU_c16100

252. tryptophan synthase (indoleglycerol phosphate) (TRPS1), EC 4.2.1.20
   C'-(3-Indolyl)-glycerol 3-phosphate + L-Serine -> Glyceraldehyde 3-phosphate + H2O + L-Tryptophan  (cytosol)
   Genes: CLJU_c16130 and CLJU_c16120

253. glyceraldehyde-3-phosphate dehydrogenase (GAPD), EC 1.2.1.12, 1.2.1.59
   Glyceraldehyde 3-phosphate + NAD+ + Phosphate <-> 3-Phospho-D-glyceroyl phosphate + H+ + NADH  (cytosol)
   Genes: CLJU_c39150 or CLJU_c13400

254. phosphoglycerate kinase (PGK), EC 2.7.2.3
   3-Phospho-D-glycerate + ATP <-> 3-Phospho-D-glyceroyl phosphate + ADP  (cytosol)
   Genes: CLJU_c39140

255. transaldolase (TALA), EC 2.2.1.2
   Glyceraldehyde 3-phosphate + Sedoheptulose 7-phosphate <-> D-Erythrose 4-phosphate + D-Fructose 6-phosphate  (cytosol)
   Genes: CLJU_c25960 or CLJU_c39640

256. 3-deoxy-D-arabino-heptulosonate 7-phosphate synthetase (DDPA), EC 2.5.1.54
   D-Erythrose 4-phosphate + H2O + Phosphoenolpyruvate -> 2-Dehydro-3-deoxy-D-arabino-heptonate 7-phosphate + Phosphate  (cytosol)
   Genes: CLJU_c14780 or CLJU_c29180

257. 3-dehydroquinate synthase (DHQS), EC 4.2.3.4
   2-Dehydro-3-deoxy-D-arabino-heptonate 7-phosphate -> 3-Dehydroquinate + Phosphate  (cytosol)
   Genes: CLJU_c29160

258. 3-dehydroquinate dehydratase (DHQD)
   3-Dehydroquinate <-> 3-Dehydroshikimate + H2O  (cytosol)
   Genes: CLJU_c28760

259. shikimate dehydrogenase (SHK3Dr), EC 1.1.1.25, 1.1.1.282
   3-Dehydroshikimate + H+ + NADPH <-> NADP+ + Shikimate  (cytosol)
   Genes: CLJU_c28750 or CLJU_c29120

260. shikimate kinase (SHKK), EC 2.7.1.71
   ATP + Shikimate -> ADP + H+ + Shikimate 5-phosphate  (cytosol)
   Genes: CLJU_c29110

261. 3-phosphoshikimate 1-carboxyvinyltransferase (PSCVT), EC 2.5.1.19
   Phosphoenolpyruvate + Shikimate 5-phosphate <-> 5-O-(1-Carboxyvinyl)-3-phosphoshikimate + Phosphate  (cytosol)
   Genes: CLJU_c29150

262. chorismate synthase (CHORS), EC 4.2.3.5
   5-O-(1-Carboxyvinyl)-3-phosphoshikimate -> chorismate + Phosphate  (cytosol)
   Genes: CLJU_c29140

263. anthranilate synthase (ANS), EC 4.1.3.27
   chorismate + L-Glutamine -> Anthranilate + L-Glutamate + H+ + Pyruvate  (cytosol)
   Genes: CLJU_c16070 and CLJU_c16080

264. acetolactate synthase (ACLS), EC 2.2.1.6
   H+ + 2 Pyruvate -> (S)-2-Acetolactate + CO2  (cytosol)
   Genes: (CLJU_c38920 and CLJU_c20430 and CLJU_c20430) or CLJU_c20420 or CLJU_c23420

265. acetolactate decarboxylase (ACLDC), EC 4.1.1.5
   (S)-2-Acetolactate + H+ -> (R)-Acetoin + CO2  (cytosol)
   Genes: CLJU_c08380

266. (R,R)-butanediol dehydrogenase (NADPH) (BTDD__RRx)
   (R,R)-2,3-Butanediol + NADP+ <-> (R)-Acetoin + H+ + NADPH  (cytosol)

267. ketol-acid reductoisomerase (2,3-dihydroxy-3-methylbutanoate) (KARA1), EC 1.1.1.383, 1.1.1.86
   (R)-2,3-Dihydroxy-3-methylbutanoate + NADP+ <-> (S)-2-Acetolactate + H+ + NADPH  (cytosol)
   Genes: CLJU_c20400 or CLJU_c20390 or CLJU_c15310

268. 2-dehydro-3-deoxy-phosphogluconate aldolase (DDPGA), EC 4.1.3.16, 4.1.3.42
   4-Hydroxy-2-oxoglutarate <-> Glyoxylate + Pyruvate  (cytosol)
   Genes: CLJU_c11630 or CLJU_c13610

269. Glycolate dehydrogenase (NAD) (GLYCLTDx), EC 1.1.1.26, 1.1.1.29, 1.1.1.79
   Glyoxylate + H+ + NADH <-> glyclt + NAD+  (cytosol)

270. Phosphoglycolate phosphatase (PGLYCP), EC 3.1.3.18
   2pglyc + H2O <-> glyclt + Phosphate  (cytosol)

271. dihydrodipicolinate synthase (DHDPS)
   L-Aspartate 4-semialdehyde + Pyruvate -> 2,3-Dihydrodipicolinate + 2 H2O + H+  (cytosol)
   Genes: CLJU_c34560 or CLJU_c04300

272. dihydrodipicolinate reductase (NADPH) (DHDPRy), EC 1.3.1.26
   2,3-Dihydrodipicolinate + H+ + NADPH -> NADP+ + 2,3,4,5-Tetrahydrodipicolinate  (cytosol)
   Genes: CLJU_c18050 or CLJU_c34550

273. tetrahydrodipicolinate succinylase (THDPS), EC 2.3.1.117
   H2O + Succinyl-CoA + 2,3,4,5-Tetrahydrodipicolinate -> CoA + N-Succinyl-2-L-amino-6-oxoheptanedioate  (cytosol)
   Genes: CLJU_c34610

274. D-lactate dehydrogenase (LDH_D), EC 1.1.1.28
   D-Lactate + NAD+ <-> H+ + NADH + Pyruvate  (cytosol)
   Genes: CLJU_c32190

275. pyruvate carboxylase (PC), EC 6.4.1.1
   ATP + Bicarbonate + Pyruvate -> ADP + H+ + Oxaloacetate + Phosphate  (cytosol)
   Genes: CLJU_c37390

276. malate dehydrogenase (MDH), EC 1.1.1.299, 1.1.1.37
   L-Malate + NAD+ <-> H+ + NADH + Oxaloacetate  (cytosol)
   Genes: CLJU_c05920

277. phosphoenolpyruvate carboxykinase (PPCK), EC 4.1.1.49
   ATP + Oxaloacetate -> ADP + CO2 + Phosphoenolpyruvate  (cytosol)
   Genes: CLJU_c06210

278. enolase (ENO), EC 4.2.1.11
   D-Glycerate 2-phosphate <-> H2O + Phosphoenolpyruvate  (cytosol)
   Genes: CLJU_c39110

279. pyruvate kinase (PYK), EC 2.7.1.40
   ADP + H+ + Phosphoenolpyruvate -> ATP + Pyruvate  (cytosol)
   Genes: CLJU_c03260

280. pyruvate formate lyase (PFL), EC 2.3.1.54
   CoA + Pyruvate -> Acetyl-CoA + Formate  (cytosol)
   Genes: (CLJU_c39820 and CLJU_c39830) or (CLJU_c25970 and CLJU_c25980) or (CLJU_c11830 and CLJU_c11840)

281. Formate-hydrogen lyase (FHL)
   CO2 + H2 <-> Formate + H+  (cytosol)

282. Pyruvate,phosphate dikinase. (PPDK), EC 2.7.9.1
   ATP + Phosphate + Pyruvate -> AMP + H+ + Phosphoenolpyruvate + Diphosphate  (cytosol)
   Genes: CLJU_c08140

283. 2,3-diaminopropionate amonnia lyase (DAPAL), EC 4.3.1.15
   23dappa + H2O <-> 2 Ammonium + Pyruvate  (cytosol)

284. Phosphoenolpyruvate synthase (PPS), EC 2.7.9.2
   ATP + H2O + Pyruvate -> AMP + 2 H+ + Phosphoenolpyruvate + Phosphate  (cytosol)

285. anthranilate synthase 2 (ANS2), EC 4.1.3.27
   chorismate + Ammonium -> Anthranilate + H2O + H+ + Pyruvate  (cytosol)
   Genes: CLJU_c16070 and CLJU_c16080

286. chorismate mutase (CHORM), EC 5.4.99.5
   chorismate -> Prephenate  (cytosol)
   Genes: CLJU_c29180 or CLJU_c29130

287. prephenate dehydrogenase (PPND), EC 1.3.1.12
   NAD+ + Prephenate -> 3-(4-Hydroxyphenyl)pyruvate + CO2 + NADH  (cytosol)
   Genes: CLJU_c29170

288. prephenate dehydratase (PPNDH), EC 4.2.1.51, 4.2.1.91
   H+ + Prephenate -> CO2 + H2O + Phenylpyruvate  (cytosol)
   Genes: CLJU_c29130 or CLJU_c25500

289. transketolase (TKT2), EC 2.2.1.1
   D-Erythrose 4-phosphate + D-Xylulose 5-phosphate <-> D-Fructose 6-phosphate + Glyceraldehyde 3-phosphate  (cytosol)
   Genes: (CLJU_c03050 and CLJU_c03060) or (CLJU_c25820 and CLJU_c25830)

290. glutamine-fructose-6-phosphate transaminase (GF6PTA), EC 2.6.1.16
   D-Fructose 6-phosphate + L-Glutamine -> D-Glucosamine 6-phosphate + L-Glutamate  (cytosol)
   Genes: CLJU_c40420

291. phosphoglucosamine mutase (PGAMT), EC 5.4.2.10
   D-Glucosamine 1-phosphate <-> D-Glucosamine 6-phosphate  (cytosol)
   Genes: CLJU_c40440

292. mannose-6-phosphate isomerase (MAN6PI), EC 5.3.1.8
   D-Mannose 6-phosphate <-> D-Fructose 6-phosphate  (cytosol)
   Genes: CLJU_c39450

293. phosphofructokinase (PFK), EC 2.7.1.11
   ATP + D-Fructose 6-phosphate -> ADP + D-Fructose 1,6-bisphosphate + H+  (cytosol)
   Genes: CLJU_c03250 or CLJU_c25790

294. fructose-bisphosphatase (FBP), EC 3.1.3.11
   D-Fructose 1,6-bisphosphate + H2O -> D-Fructose 6-phosphate + Phosphate  (cytosol)
   Genes: CLJU_c29050

295. glucose-6-phosphate isomerase (PGI), EC 5.3.1.9
   D-Glucose 6-phosphate <-> D-Fructose 6-phosphate  (cytosol)
   Genes: CLJU_c37130

296. transketolase (TKT1), EC 2.2.1.1
   alpha-D-Ribose 5-phosphate + D-Xylulose 5-phosphate <-> Glyceraldehyde 3-phosphate + Sedoheptulose 7-phosphate  (cytosol)
   Genes: (CLJU_c03050 and CLJU_c03060) or (CLJU_c25820 and CLJU_c25830)

297. triose-phosphate isomerase (TPI), EC 5.3.1.1
   Dihydroxyacetone phosphate <-> Glyceraldehyde 3-phosphate  (cytosol)
   Genes: CLJU_c39130

298. Glyceraldehyde-3-phosphate dehydrogenase (NADP) (GAPDy)
   Glyceraldehyde 3-phosphate + NADP+ + Phosphate -> 3-Phospho-D-glyceroyl phosphate + H+ + NADPH  (cytosol) Closed in the default model.

299. phosphofructokinase (s7p) (PFK_3), EC 2.7.1, 2.7.1.11
   ATP + Sedoheptulose 7-phosphate -> ADP + H+ + Sedoheptulose 1,7-bisphosphate  (cytosol)
   Genes: CLJU_c03250 or CLJU_c25790

300. tryptophan synthase (indoleglycerol phosphate) (TRPS3), EC 4.1.2.8, 4.2.1.20
   C'-(3-Indolyl)-glycerol 3-phosphate -> Glyceraldehyde 3-phosphate + Indole  (cytosol)
   Genes: CLJU_c16130

301. tryptophan synthase (indole) (TRPS2), EC 4.2.1.122, 4.2.1.20
   Indole + L-Serine -> H2O + L-Tryptophan  (cytosol)
   Genes: CLJU_c16120

302. ATP phosphoribosyltransferase (ATPPRT), EC 2.4.2.17
   ATP + 5-Phospho-alpha-D-ribose 1-diphosphate -> Diphosphate + 1-(5-Phosphoribosyl)-ATP  (cytosol)
   Genes: CLJU_c11670

303. phosphoribosyl-ATP pyrophosphatase (PRATPP), EC 3.6.1.31
   H2O + 1-(5-Phosphoribosyl)-ATP -> H+ + Diphosphate + 1-(5-Phosphoribosyl)-AMP  (cytosol)
   Genes: CLJU_c11750

304. phosphoribosyl-AMP cyclohydrolase (PRAMPC), EC 3.5.4.19
   H2O + 1-(5-Phosphoribosyl)-AMP -> 1-(5-Phosphoribosyl)-5-[(5-phosphoribosylamino)methylideneamino]imidazole-4-carboxamide  (cytosol)
   Genes: CLJU_c11740

305. 1-(5-phosphoribosyl)-5-[(5-phosphoribosylamino)methylideneamino)imidazole-4-carboxamide isomerase (PRMICI), EC 5.3.1.16
   1-(5-Phosphoribosyl)-5-[(5-phosphoribosylamino)methylideneamino]imidazole-4-carboxamide <-> 5-[(5-phospho-1-deoxyribulos-1-ylamino)methylideneamino]-1-(5-phosphoribosyl)imidazole-4-carboxamide  (cytosol)
   Genes: CLJU_c11710